Pathway figure: Innate Immune Response to SARS-CoV-2 Infection: From Cells to Soluble Mediators
Paper: Innate Immune Response to SARS-CoV-2 Infection: From Cells to Soluble Mediators. Daniela Ricci, et al. Int J Mol Sci. 2021 Jul;22(13):7017. PMC8268312, F3
Possible Homo sapiens genes, matched automatically to the figure's text: MAVS, IRF3, JAK1, TYK2, STAT2, STAT1

Caption: Strategies employed by SARS-CoV-2 to evade innate immune response. SARS-CoV-2 utilizes a plethora of structural and nonstructural proteins (nsp) to interfere with IFN signaling. In particular, the activation of the cytosolic RNA-sensing pathway is antagonized at multiple levels. SARS-CoV-2 nsp13, open reading frame (ORF)9b, and membrane (M) proteins target and associate with the cytosolic receptor MDA5 and with the adapter protein MAVS. The binding of nsp6 and nsp13 to the TANK binding kinase TBK1 causes the inhibition of IRF-3 phosphorylation and the consequent reduction of type I IFN release. TBK1 activity can also be affected by the ubiquitin-mediated degradation induced by SARS-CoV-2 M protein. Moreover, the papain-like protease (PLpro) impairs type I IFN response through the proteolytic cleavage of the ubiquitin-like molecule IFN-stimulated gene 15 (ISG15). The nuclear translocation of the IRF-3 transcription factor and the consequent activation of type I IFN pathway can be also prevented by ORF3b, ORF6, ORF8, and N proteins. SARS-CoV-2 nsp6, nsp13, ORF3a, and ORF7b proteins interfere with the phosphorylation/activation of both signal transducers and activators of transcription (STAT)1 and STAT2. The nuclear translocation of STAT1 may be inhibited by ORF6, while the ISRE promoting activity is hampered by ORF6, ORF8, and nsp1 proteins.
